A Model For Circadian PER Oscillations In Drosophila (CellML model)

Publication: PMID 8587874

This model has been curated and is known to reproduce 5/6 traces from Figure 2 of the publication in PCEnv and COR; the peaks values for the Pt trace are too high.
Studies of the period (per) gene in Drosophila have led to a better understanding of the molecular mechanisms underlying circadian rhythms. The PER protein shares characteristics with some transcription factors, which suggests how PER can regulate the periodic expression of several other genes. per mRNA varies on a circadian cycle, and PER protein also cycles in a circadian manner, but with a several hour delay after the mRNA cycle. This suggests that the mechanism of circadian oscillations involves a negative feedback of the PER protein on transcription of the per gene. Post-translational phosphorylation of the PER protein appears to be involved in the regulation of the oscillations, as PER is phosphorylated in a circadian manner.
In the publication described here, Albert Goldbeter presents a mathematical model for circadian oscillations in the Drosophila PER protein and its mRNA. The model is based on the multiple phosphorylation of PER and on the inhibition of per transcription by a phosphorylated version of the protein (see the figure below). Model simulations support the idea that multiple PER phosphorylation introduces time delays which reinforce the capability of negative feedback to produce oscillations.
The principal prediction from the model is that there are two different ways in which calcium waves propagate in acinar cells: at low agonist concentration the wave is propagated by the diffusion of Ca2+ between release sites. At higher agonist concentrations the basal region of the cell responds later than the apical region, creating a wave which is independent of Ca2+ diffusion.
The complete original paper reference is cited below:
A Model for Circadian Oscillations in the Drosophila Period Protein (PER), Albert Goldbeter, 1995, Proceedings of the Royal Society of London, Series B, Biological Sciences , 261, 319-324. (A PDF version of the article is available on the Proceedings of the Royal Society of London, Series B, Biological Sciences website.) PubMed ID: 8587874

Component M
  values: Km = 0.5 micromolar, vs = 0.76 flux, vm = 0.65 flux, n = 4, KI = 1 micromolar
  d(M)/dtime = vs * KI^n / (KI^n + PN^n) - vm * M / (Km + M)
Component P0
  values: ks = 0.38 first order rate constant
  d(P0)/dtime = ks * M - V1 * P0 / (K1 + P0) + V2 * P1 / (K2 + P1)
Component P1
  d(P1)/dtime = V1 * P0 / (K1 + P0) - (V2 * P1 / (K2 + P1) + V3 * P1 / (K3 + P1)) + V4 * P2 / (K4 + P2)
Component P2
  values: Kd = 0.2 micromolar, vd = 0.95 flux
  d(P2)/dtime = V3 * P1 / (K3 + P1) - (V4 * P2 / (K4 + P2) + k1 * P2) + k2 * PN - vd * P2 / (Kd + P2)
Component PN
  d(PN)/dtime = k1 * P2 - k2 * PN
Component Pt
  Pt = P0 + P1 + P2 + PN
Component parameters
  values: k1 = 1.9 first order rate constant, k2 = 1.3 first order rate constant, K1 = 2 micromolar, V1 = 3.2 flux, K2 = 2 micromolar, V2 = 1.58 flux, K3 = 2 micromolar, V3 = 5 flux, K4 = 2 micromolar, V4 = 2.5 flux